1,6-Bis(4-(4-amino-3-hydroxyphenoxy)phenyl)diamantane
Homo sapiens, Comparative Toxicogenomics Database, MeSH C480140

1,6-Bis(4-(4-amino-3-hydroxyphenoxy)phenyl)diamantane results in increased activity of protein:
- ANXA5, CASP3 (PMID 15589971)

1,6-Bis(4-(4-amino-3-hydroxyphenoxy)phenyl)diamantane results in decreased expression of mRNA:
- SOD1 (PMID 15589971)
